BioModels MODEL1112100000: Jönsson2005_WUSCHELexpression_ShootApicalMeristem (part 10 of 29)

Publication: PMID 15961462

This is a Systems Biology Markup Language (SBML) file, generated by MathSBML 2.5.13 (4 May 2006) 13-May-2006 20:05:11.205513. SBML is a form of XML, and most XML files will not display properly in an internet browser. To view the contents of an XML file use the "Page Source" or equivalent button on you browser.

983. Removal of Y in Cell 224: Diffusible Wuschel Inhibitor in Cell 224 [Cell 224] => (nothing)
   rate = dy * Y_224
984. Removal of Y in Cell 225: Diffusible Wuschel Inhibitor in Cell 225 [Cell 225] => (nothing)
   rate = dy * Y_225
985. Removal of Y in Cell 226: Diffusible Wuschel Inhibitor in Cell 226 [Cell 226] => (nothing)
   rate = dy * Y_226
986. Removal of Y in Cell 227: Diffusible Wuschel Inhibitor in Cell 227 [Cell 227] => (nothing)
   rate = dy * Y_227
987. Removal of Y in Cell 228: Diffusible Wuschel Inhibitor in Cell 228 [Cell 228] => (nothing)
   rate = dy * Y_228
988. Removal of Y in Cell 229: Diffusible Wuschel Inhibitor in Cell 229 [Cell 229] => (nothing)
   rate = dy * Y_229
989. Removal of Y in Cell 230: Diffusible Wuschel Inhibitor in Cell 230 [Cell 230] => (nothing)
   rate = dy * Y_230
990. Removal of Y in Cell 231: Diffusible Wuschel Inhibitor in Cell 231 [Cell 231] => (nothing)
   rate = dy * Y_231
991. Removal of Y in Cell 232: Diffusible Wuschel Inhibitor in Cell 232 [Cell 232] => (nothing)
   rate = dy * Y_232
992. Removal of Y in Cell 233: Diffusible Wuschel Inhibitor in Cell 233 [Cell 233] => (nothing)
   rate = dy * Y_233
993. Removal of Y in Cell 234: Diffusible Wuschel Inhibitor in Cell 234 [Cell 234] => (nothing)
   rate = dy * Y_234
994. Removal of Y in Cell 235: Diffusible Wuschel Inhibitor in Cell 235 [Cell 235] => (nothing)
   rate = dy * Y_235
995. Removal of Y in Cell 236: Diffusible Wuschel Inhibitor in Cell 236 [Cell 236] => (nothing)
   rate = dy * Y_236
996. Removal of Y in Cell 237: Diffusible Wuschel Inhibitor in Cell 237 [Cell 237] => (nothing)
   rate = dy * Y_237
997. Removal of Y in Cell 238: Diffusible Wuschel Inhibitor in Cell 238 [Cell 238] => (nothing)
   rate = dy * Y_238
998. Removal of Y in Cell 239: Diffusible Wuschel Inhibitor in Cell 239 [Cell 239] => (nothing)
   rate = dy * Y_239
999. Removal of Y in Cell 240: Diffusible Wuschel Inhibitor in Cell 240 [Cell 240] => (nothing)
   rate = dy * Y_240
1000. Removal of Y in Cell 241: Diffusible Wuschel Inhibitor in Cell 241 [Cell 241] => (nothing)
   rate = dy * Y_241
1001. Removal of Y in Cell 242: Diffusible Wuschel Inhibitor in Cell 242 [Cell 242] => (nothing)
   rate = dy * Y_242
1002. Removal of Y in Cell 243: Diffusible Wuschel Inhibitor in Cell 243 [Cell 243] => (nothing)
   rate = dy * Y_243
1003. Removal of Y in Cell 244: Diffusible Wuschel Inhibitor in Cell 244 [Cell 244] => (nothing)
   rate = dy * Y_244
1004. Removal of Y in Cell 245: Diffusible Wuschel Inhibitor in Cell 245 [Cell 245] => (nothing)
   rate = dy * Y_245
1005. Removal of Y in Cell 246: Diffusible Wuschel Inhibitor in Cell 246 [Cell 246] => (nothing)
   rate = dy * Y_246
1006. Removal of Y in Cell 247: Diffusible Wuschel Inhibitor in Cell 247 [Cell 247] => (nothing)
   rate = dy * Y_247
1007. Removal of Y in Cell 248: Diffusible Wuschel Inhibitor in Cell 248 [Cell 248] => (nothing)
   rate = dy * Y_248
1008. Removal of Y in Cell 249: Diffusible Wuschel Inhibitor in Cell 249 [Cell 249] => (nothing)
   rate = dy * Y_249
1009. Removal of Y in Cell 250: Diffusible Wuschel Inhibitor in Cell 250 [Cell 250] => (nothing)
   rate = dy * Y_250
1010. Removal of Y in Cell 251: Diffusible Wuschel Inhibitor in Cell 251 [Cell 251] => (nothing)
   rate = dy * Y_251
1011. Removal of Y in Cell 252: Diffusible Wuschel Inhibitor in Cell 252 [Cell 252] => (nothing)
   rate = dy * Y_252
1012. Removal of Y in Cell 253: Diffusible Wuschel Inhibitor in Cell 253 [Cell 253] => (nothing)
   rate = dy * Y_253
1013. Production of A in Cell 1: (nothing) => Brusselator Variable A in Cell 1 [Cell 1]
   rate = a
1014. Production of A in Cell 2: (nothing) => Brusselator Variable A in Cell 2 [Cell 2]
   rate = a
1015. Production of A in Cell 3: (nothing) => Brusselator Variable A in Cell 3 [Cell 3]
   rate = a
1016. Production of A in Cell 4: (nothing) => Brusselator Variable A in Cell 4 [Cell 4]
   rate = a
1017. Production of A in Cell 5: (nothing) => Brusselator Variable A in Cell 5 [Cell 5]
   rate = a
1018. Production of A in Cell 6: (nothing) => Brusselator Variable A in Cell 6 [Cell 6]
   rate = a
1019. Production of A in Cell 7: (nothing) => Brusselator Variable A in Cell 7 [Cell 7]
   rate = a
1020. Production of A in Cell 8: (nothing) => Brusselator Variable A in Cell 8 [Cell 8]
   rate = a
1021. Production of A in Cell 9: (nothing) => Brusselator Variable A in Cell 9 [Cell 9]
   rate = a
1022. Production of A in Cell 10: (nothing) => Brusselator Variable A in Cell 10 [Cell 10]
   rate = a
1023. Production of A in Cell 11: (nothing) => Brusselator Variable A in Cell 11 [Cell 11]
   rate = a
1024. Production of A in Cell 12: (nothing) => Brusselator Variable A in Cell 12 [Cell 12]
   rate = a
1025. Production of A in Cell 13: (nothing) => Brusselator Variable A in Cell 13 [Cell 13]
   rate = a
1026. Production of A in Cell 14: (nothing) => Brusselator Variable A in Cell 14 [Cell 14]
   rate = a
1027. Production of A in Cell 15: (nothing) => Brusselator Variable A in Cell 15 [Cell 15]
   rate = a
1028. Production of A in Cell 16: (nothing) => Brusselator Variable A in Cell 16 [Cell 16]
   rate = a
1029. Production of A in Cell 17: (nothing) => Brusselator Variable A in Cell 17 [Cell 17]
   rate = a
1030. Production of A in Cell 18: (nothing) => Brusselator Variable A in Cell 18 [Cell 18]
   rate = a
1031. Production of A in Cell 19: (nothing) => Brusselator Variable A in Cell 19 [Cell 19]
   rate = a
1032. Production of A in Cell 20: (nothing) => Brusselator Variable A in Cell 20 [Cell 20]
   rate = a
1033. Production of A in Cell 21: (nothing) => Brusselator Variable A in Cell 21 [Cell 21]
   rate = a
1034. Production of A in Cell 22: (nothing) => Brusselator Variable A in Cell 22 [Cell 22]
   rate = a
1035. Production of A in Cell 23: (nothing) => Brusselator Variable A in Cell 23 [Cell 23]
   rate = a
1036. Production of A in Cell 24: (nothing) => Brusselator Variable A in Cell 24 [Cell 24]
   rate = a
1037. Production of A in Cell 25: (nothing) => Brusselator Variable A in Cell 25 [Cell 25]
   rate = a
1038. Production of A in Cell 26: (nothing) => Brusselator Variable A in Cell 26 [Cell 26]
   rate = a
1039. Production of A in Cell 27: (nothing) => Brusselator Variable A in Cell 27 [Cell 27]
   rate = a
1040. Production of A in Cell 28: (nothing) => Brusselator Variable A in Cell 28 [Cell 28]
   rate = a
1041. Production of A in Cell 29: (nothing) => Brusselator Variable A in Cell 29 [Cell 29]
   rate = a
1042. Production of A in Cell 30: (nothing) => Brusselator Variable A in Cell 30 [Cell 30]
   rate = a
1043. Production of A in Cell 31: (nothing) => Brusselator Variable A in Cell 31 [Cell 31]
   rate = a
1044. Production of A in Cell 32: (nothing) => Brusselator Variable A in Cell 32 [Cell 32]
   rate = a
1045. Production of A in Cell 33: (nothing) => Brusselator Variable A in Cell 33 [Cell 33]
   rate = a
1046. Production of A in Cell 34: (nothing) => Brusselator Variable A in Cell 34 [Cell 34]
   rate = a
1047. Production of A in Cell 35: (nothing) => Brusselator Variable A in Cell 35 [Cell 35]
   rate = a
1048. Production of A in Cell 36: (nothing) => Brusselator Variable A in Cell 36 [Cell 36]
   rate = a
1049. Production of A in Cell 37: (nothing) => Brusselator Variable A in Cell 37 [Cell 37]
   rate = a
1050. Production of A in Cell 38: (nothing) => Brusselator Variable A in Cell 38 [Cell 38]
   rate = a
1051. Production of A in Cell 39: (nothing) => Brusselator Variable A in Cell 39 [Cell 39]
   rate = a
1052. Production of A in Cell 40: (nothing) => Brusselator Variable A in Cell 40 [Cell 40]
   rate = a
1053. Production of A in Cell 41: (nothing) => Brusselator Variable A in Cell 41 [Cell 41]
   rate = a
1054. Production of A in Cell 42: (nothing) => Brusselator Variable A in Cell 42 [Cell 42]
   rate = a
1055. Production of A in Cell 43: (nothing) => Brusselator Variable A in Cell 43 [Cell 43]
   rate = a
1056. Production of A in Cell 44: (nothing) => Brusselator Variable A in Cell 44 [Cell 44]
   rate = a
1057. Production of A in Cell 45: (nothing) => Brusselator Variable A in Cell 45 [Cell 45]
   rate = a
1058. Production of A in Cell 46: (nothing) => Brusselator Variable A in Cell 46 [Cell 46]
   rate = a
1059. Production of A in Cell 47: (nothing) => Brusselator Variable A in Cell 47 [Cell 47]
   rate = a
1060. Production of A in Cell 48: (nothing) => Brusselator Variable A in Cell 48 [Cell 48]
   rate = a
1061. Production of A in Cell 49: (nothing) => Brusselator Variable A in Cell 49 [Cell 49]
   rate = a
1062. Production of A in Cell 50: (nothing) => Brusselator Variable A in Cell 50 [Cell 50]
   rate = a
1063. Production of A in Cell 51: (nothing) => Brusselator Variable A in Cell 51 [Cell 51]
   rate = a
1064. Production of A in Cell 52: (nothing) => Brusselator Variable A in Cell 52 [Cell 52]
   rate = a
1065. Production of A in Cell 53: (nothing) => Brusselator Variable A in Cell 53 [Cell 53]
   rate = a
1066. Production of A in Cell 54: (nothing) => Brusselator Variable A in Cell 54 [Cell 54]
   rate = a
1067. Production of A in Cell 55: (nothing) => Brusselator Variable A in Cell 55 [Cell 55]
   rate = a
1068. Production of A in Cell 56: (nothing) => Brusselator Variable A in Cell 56 [Cell 56]
   rate = a
1069. Production of A in Cell 57: (nothing) => Brusselator Variable A in Cell 57 [Cell 57]
   rate = a
1070. Production of A in Cell 58: (nothing) => Brusselator Variable A in Cell 58 [Cell 58]
   rate = a
1071. Production of A in Cell 59: (nothing) => Brusselator Variable A in Cell 59 [Cell 59]
   rate = a
1072. Production of A in Cell 60: (nothing) => Brusselator Variable A in Cell 60 [Cell 60]
   rate = a
1073. Production of A in Cell 61: (nothing) => Brusselator Variable A in Cell 61 [Cell 61]
   rate = a
1074. Production of A in Cell 62: (nothing) => Brusselator Variable A in Cell 62 [Cell 62]
   rate = a
1075. Production of A in Cell 63: (nothing) => Brusselator Variable A in Cell 63 [Cell 63]
   rate = a
1076. Production of A in Cell 64: (nothing) => Brusselator Variable A in Cell 64 [Cell 64]
   rate = a
1077. Production of A in Cell 65: (nothing) => Brusselator Variable A in Cell 65 [Cell 65]
   rate = a
1078. Production of A in Cell 66: (nothing) => Brusselator Variable A in Cell 66 [Cell 66]
   rate = a
1079. Production of A in Cell 67: (nothing) => Brusselator Variable A in Cell 67 [Cell 67]
   rate = a
1080. Production of A in Cell 68: (nothing) => Brusselator Variable A in Cell 68 [Cell 68]
   rate = a
1081. Production of A in Cell 69: (nothing) => Brusselator Variable A in Cell 69 [Cell 69]
   rate = a
1082. Production of A in Cell 70: (nothing) => Brusselator Variable A in Cell 70 [Cell 70]
   rate = a
1083. Production of A in Cell 71: (nothing) => Brusselator Variable A in Cell 71 [Cell 71]
   rate = a
1084. Production of A in Cell 72: (nothing) => Brusselator Variable A in Cell 72 [Cell 72]
   rate = a
1085. Production of A in Cell 73: (nothing) => Brusselator Variable A in Cell 73 [Cell 73]
   rate = a
1086. Production of A in Cell 74: (nothing) => Brusselator Variable A in Cell 74 [Cell 74]
   rate = a
1087. Production of A in Cell 75: (nothing) => Brusselator Variable A in Cell 75 [Cell 75]
   rate = a
1088. Production of A in Cell 76: (nothing) => Brusselator Variable A in Cell 76 [Cell 76]
   rate = a
1089. Production of A in Cell 77: (nothing) => Brusselator Variable A in Cell 77 [Cell 77]
   rate = a
1090. Production of A in Cell 78: (nothing) => Brusselator Variable A in Cell 78 [Cell 78]
   rate = a
1091. Production of A in Cell 79: (nothing) => Brusselator Variable A in Cell 79 [Cell 79]
   rate = a
1092. Production of A in Cell 80: (nothing) => Brusselator Variable A in Cell 80 [Cell 80]
   rate = a
1093. Production of A in Cell 81: (nothing) => Brusselator Variable A in Cell 81 [Cell 81]
   rate = a
1094. Production of A in Cell 82: (nothing) => Brusselator Variable A in Cell 82 [Cell 82]
   rate = a
1095. Production of A in Cell 83: (nothing) => Brusselator Variable A in Cell 83 [Cell 83]
   rate = a
1096. Production of A in Cell 84: (nothing) => Brusselator Variable A in Cell 84 [Cell 84]
   rate = a
1097. Production of A in Cell 85: (nothing) => Brusselator Variable A in Cell 85 [Cell 85]
   rate = a
1098. Production of A in Cell 86: (nothing) => Brusselator Variable A in Cell 86 [Cell 86]
   rate = a
1099. Production of A in Cell 87: (nothing) => Brusselator Variable A in Cell 87 [Cell 87]
   rate = a
1100. Production of A in Cell 88: (nothing) => Brusselator Variable A in Cell 88 [Cell 88]
   rate = a
1101. Production of A in Cell 89: (nothing) => Brusselator Variable A in Cell 89 [Cell 89]
   rate = a
1102. Production of A in Cell 90: (nothing) => Brusselator Variable A in Cell 90 [Cell 90]
   rate = a
1103. Production of A in Cell 91: (nothing) => Brusselator Variable A in Cell 91 [Cell 91]
   rate = a
1104. Production of A in Cell 92: (nothing) => Brusselator Variable A in Cell 92 [Cell 92]
   rate = a
1105. Production of A in Cell 93: (nothing) => Brusselator Variable A in Cell 93 [Cell 93]
   rate = a
1106. Production of A in Cell 94: (nothing) => Brusselator Variable A in Cell 94 [Cell 94]
   rate = a
1107. Production of A in Cell 95: (nothing) => Brusselator Variable A in Cell 95 [Cell 95]
   rate = a
1108. Production of A in Cell 96: (nothing) => Brusselator Variable A in Cell 96 [Cell 96]
   rate = a
1109. Production of A in Cell 97: (nothing) => Brusselator Variable A in Cell 97 [Cell 97]
   rate = a
1110. Production of A in Cell 98: (nothing) => Brusselator Variable A in Cell 98 [Cell 98]
   rate = a
1111. Production of A in Cell 99: (nothing) => Brusselator Variable A in Cell 99 [Cell 99]
   rate = a
1112. Production of A in Cell 100: (nothing) => Brusselator Variable A in Cell 100 [Cell 100]
   rate = a
1113. Production of A in Cell 101: (nothing) => Brusselator Variable A in Cell 101 [Cell 101]
   rate = a
1114. Production of A in Cell 102: (nothing) => Brusselator Variable A in Cell 102 [Cell 102]
   rate = a
1115. Production of A in Cell 103: (nothing) => Brusselator Variable A in Cell 103 [Cell 103]
   rate = a
1116. Production of A in Cell 104: (nothing) => Brusselator Variable A in Cell 104 [Cell 104]
   rate = a
1117. Production of A in Cell 105: (nothing) => Brusselator Variable A in Cell 105 [Cell 105]
   rate = a
1118. Production of A in Cell 106: (nothing) => Brusselator Variable A in Cell 106 [Cell 106]
   rate = a
1119. Production of A in Cell 107: (nothing) => Brusselator Variable A in Cell 107 [Cell 107]
   rate = a
1120. Production of A in Cell 108: (nothing) => Brusselator Variable A in Cell 108 [Cell 108]
   rate = a
1121. Production of A in Cell 109: (nothing) => Brusselator Variable A in Cell 109 [Cell 109]
   rate = a
1122. Production of A in Cell 110: (nothing) => Brusselator Variable A in Cell 110 [Cell 110]
   rate = a
1123. Production of A in Cell 111: (nothing) => Brusselator Variable A in Cell 111 [Cell 111]
   rate = a
1124. Production of A in Cell 112: (nothing) => Brusselator Variable A in Cell 112 [Cell 112]
   rate = a
1125. Production of A in Cell 113: (nothing) => Brusselator Variable A in Cell 113 [Cell 113]
   rate = a
1126. Production of A in Cell 114: (nothing) => Brusselator Variable A in Cell 114 [Cell 114]
   rate = a
1127. Production of A in Cell 115: (nothing) => Brusselator Variable A in Cell 115 [Cell 115]
   rate = a
1128. Production of A in Cell 116: (nothing) => Brusselator Variable A in Cell 116 [Cell 116]
   rate = a
1129. Production of A in Cell 117: (nothing) => Brusselator Variable A in Cell 117 [Cell 117]
   rate = a
1130. Production of A in Cell 118: (nothing) => Brusselator Variable A in Cell 118 [Cell 118]
   rate = a
1131. Production of A in Cell 119: (nothing) => Brusselator Variable A in Cell 119 [Cell 119]
   rate = a
1132. Production of A in Cell 120: (nothing) => Brusselator Variable A in Cell 120 [Cell 120]
   rate = a
1133. Production of A in Cell 121: (nothing) => Brusselator Variable A in Cell 121 [Cell 121]
   rate = a
1134. Production of A in Cell 122: (nothing) => Brusselator Variable A in Cell 122 [Cell 122]
   rate = a
1135. Production of A in Cell 123: (nothing) => Brusselator Variable A in Cell 123 [Cell 123]
   rate = a
1136. Production of A in Cell 124: (nothing) => Brusselator Variable A in Cell 124 [Cell 124]
   rate = a
1137. Production of A in Cell 125: (nothing) => Brusselator Variable A in Cell 125 [Cell 125]
   rate = a
1138. Production of A in Cell 126: (nothing) => Brusselator Variable A in Cell 126 [Cell 126]
   rate = a
1139. Production of A in Cell 127: (nothing) => Brusselator Variable A in Cell 127 [Cell 127]
   rate = a
1140. Production of A in Cell 128: (nothing) => Brusselator Variable A in Cell 128 [Cell 128]
   rate = a
1141. Production of A in Cell 129: (nothing) => Brusselator Variable A in Cell 129 [Cell 129]
   rate = a
1142. Production of A in Cell 130: (nothing) => Brusselator Variable A in Cell 130 [Cell 130]
   rate = a
1143. Production of A in Cell 131: (nothing) => Brusselator Variable A in Cell 131 [Cell 131]
   rate = a
1144. Production of A in Cell 132: (nothing) => Brusselator Variable A in Cell 132 [Cell 132]
   rate = a
1145. Production of A in Cell 133: (nothing) => Brusselator Variable A in Cell 133 [Cell 133]
   rate = a
1146. Production of A in Cell 134: (nothing) => Brusselator Variable A in Cell 134 [Cell 134]
   rate = a
1147. Production of A in Cell 135: (nothing) => Brusselator Variable A in Cell 135 [Cell 135]
   rate = a
1148. Production of A in Cell 136: (nothing) => Brusselator Variable A in Cell 136 [Cell 136]
   rate = a
1149. Production of A in Cell 137: (nothing) => Brusselator Variable A in Cell 137 [Cell 137]
   rate = a
1150. Production of A in Cell 138: (nothing) => Brusselator Variable A in Cell 138 [Cell 138]
   rate = a
1151. Production of A in Cell 139: (nothing) => Brusselator Variable A in Cell 139 [Cell 139]
   rate = a
1152. Production of A in Cell 140: (nothing) => Brusselator Variable A in Cell 140 [Cell 140]
   rate = a
1153. Production of A in Cell 141: (nothing) => Brusselator Variable A in Cell 141 [Cell 141]
   rate = a
1154. Production of A in Cell 142: (nothing) => Brusselator Variable A in Cell 142 [Cell 142]
   rate = a
1155. Production of A in Cell 143: (nothing) => Brusselator Variable A in Cell 143 [Cell 143]
   rate = a
1156. Production of A in Cell 144: (nothing) => Brusselator Variable A in Cell 144 [Cell 144]
   rate = a
1157. Production of A in Cell 145: (nothing) => Brusselator Variable A in Cell 145 [Cell 145]
   rate = a
1158. Production of A in Cell 146: (nothing) => Brusselator Variable A in Cell 146 [Cell 146]
   rate = a
1159. Production of A in Cell 147: (nothing) => Brusselator Variable A in Cell 147 [Cell 147]
   rate = a
1160. Production of A in Cell 148: (nothing) => Brusselator Variable A in Cell 148 [Cell 148]
   rate = a
1161. Production of A in Cell 149: (nothing) => Brusselator Variable A in Cell 149 [Cell 149]
   rate = a
1162. Production of A in Cell 150: (nothing) => Brusselator Variable A in Cell 150 [Cell 150]
   rate = a
1163. Production of A in Cell 151: (nothing) => Brusselator Variable A in Cell 151 [Cell 151]
   rate = a
1164. Production of A in Cell 152: (nothing) => Brusselator Variable A in Cell 152 [Cell 152]
   rate = a
1165. Production of A in Cell 153: (nothing) => Brusselator Variable A in Cell 153 [Cell 153]
   rate = a
1166. Production of A in Cell 154: (nothing) => Brusselator Variable A in Cell 154 [Cell 154]
   rate = a
1167. Production of A in Cell 155: (nothing) => Brusselator Variable A in Cell 155 [Cell 155]
   rate = a
1168. Production of A in Cell 156: (nothing) => Brusselator Variable A in Cell 156 [Cell 156]
   rate = a
1169. Production of A in Cell 157: (nothing) => Brusselator Variable A in Cell 157 [Cell 157]
   rate = a
1170. Production of A in Cell 158: (nothing) => Brusselator Variable A in Cell 158 [Cell 158]
   rate = a
1171. Production of A in Cell 159: (nothing) => Brusselator Variable A in Cell 159 [Cell 159]
   rate = a
1172. Production of A in Cell 160: (nothing) => Brusselator Variable A in Cell 160 [Cell 160]
   rate = a
1173. Production of A in Cell 161: (nothing) => Brusselator Variable A in Cell 161 [Cell 161]
   rate = a
1174. Production of A in Cell 162: (nothing) => Brusselator Variable A in Cell 162 [Cell 162]
   rate = a
1175. Production of A in Cell 163: (nothing) => Brusselator Variable A in Cell 163 [Cell 163]
   rate = a
1176. Production of A in Cell 164: (nothing) => Brusselator Variable A in Cell 164 [Cell 164]
   rate = a
1177. Production of A in Cell 165: (nothing) => Brusselator Variable A in Cell 165 [Cell 165]
   rate = a
1178. Production of A in Cell 166: (nothing) => Brusselator Variable A in Cell 166 [Cell 166]
   rate = a
1179. Production of A in Cell 167: (nothing) => Brusselator Variable A in Cell 167 [Cell 167]
   rate = a
1180. Production of A in Cell 168: (nothing) => Brusselator Variable A in Cell 168 [Cell 168]
   rate = a
1181. Production of A in Cell 169: (nothing) => Brusselator Variable A in Cell 169 [Cell 169]
   rate = a
1182. Production of A in Cell 170: (nothing) => Brusselator Variable A in Cell 170 [Cell 170]
   rate = a
1183. Production of A in Cell 171: (nothing) => Brusselator Variable A in Cell 171 [Cell 171]
   rate = a
1184. Production of A in Cell 172: (nothing) => Brusselator Variable A in Cell 172 [Cell 172]
   rate = a
1185. Production of A in Cell 173: (nothing) => Brusselator Variable A in Cell 173 [Cell 173]
   rate = a
1186. Production of A in Cell 174: (nothing) => Brusselator Variable A in Cell 174 [Cell 174]
   rate = a
1187. Production of A in Cell 175: (nothing) => Brusselator Variable A in Cell 175 [Cell 175]
   rate = a
1188. Production of A in Cell 176: (nothing) => Brusselator Variable A in Cell 176 [Cell 176]
   rate = a
1189. Production of A in Cell 177: (nothing) => Brusselator Variable A in Cell 177 [Cell 177]
   rate = a
1190. Production of A in Cell 178: (nothing) => Brusselator Variable A in Cell 178 [Cell 178]
   rate = a
1191. Production of A in Cell 179: (nothing) => Brusselator Variable A in Cell 179 [Cell 179]
   rate = a
1192. Production of A in Cell 180: (nothing) => Brusselator Variable A in Cell 180 [Cell 180]
   rate = a
1193. Production of A in Cell 181: (nothing) => Brusselator Variable A in Cell 181 [Cell 181]
   rate = a
1194. Production of A in Cell 182: (nothing) => Brusselator Variable A in Cell 182 [Cell 182]
   rate = a
1195. Production of A in Cell 183: (nothing) => Brusselator Variable A in Cell 183 [Cell 183]
   rate = a
1196. Production of A in Cell 184: (nothing) => Brusselator Variable A in Cell 184 [Cell 184]
   rate = a
1197. Production of A in Cell 185: (nothing) => Brusselator Variable A in Cell 185 [Cell 185]
   rate = a
1198. Production of A in Cell 186: (nothing) => Brusselator Variable A in Cell 186 [Cell 186]
   rate = a
1199. Production of A in Cell 187: (nothing) => Brusselator Variable A in Cell 187 [Cell 187]
   rate = a
1200. Production of A in Cell 188: (nothing) => Brusselator Variable A in Cell 188 [Cell 188]
   rate = a
1201. Production of A in Cell 189: (nothing) => Brusselator Variable A in Cell 189 [Cell 189]
   rate = a
1202. Production of A in Cell 190: (nothing) => Brusselator Variable A in Cell 190 [Cell 190]
   rate = a
1203. Production of A in Cell 191: (nothing) => Brusselator Variable A in Cell 191 [Cell 191]
   rate = a
1204. Production of A in Cell 192: (nothing) => Brusselator Variable A in Cell 192 [Cell 192]
   rate = a
1205. Production of A in Cell 193: (nothing) => Brusselator Variable A in Cell 193 [Cell 193]
   rate = a
1206. Production of A in Cell 194: (nothing) => Brusselator Variable A in Cell 194 [Cell 194]
   rate = a
1207. Production of A in Cell 195: (nothing) => Brusselator Variable A in Cell 195 [Cell 195]
   rate = a
1208. Production of A in Cell 196: (nothing) => Brusselator Variable A in Cell 196 [Cell 196]
   rate = a
1209. Production of A in Cell 197: (nothing) => Brusselator Variable A in Cell 197 [Cell 197]
   rate = a
1210. Production of A in Cell 198: (nothing) => Brusselator Variable A in Cell 198 [Cell 198]
   rate = a
1211. Production of A in Cell 199: (nothing) => Brusselator Variable A in Cell 199 [Cell 199]
   rate = a
1212. Production of A in Cell 200: (nothing) => Brusselator Variable A in Cell 200 [Cell 200]
   rate = a
1213. Production of A in Cell 201: (nothing) => Brusselator Variable A in Cell 201 [Cell 201]
   rate = a
1214. Production of A in Cell 202: (nothing) => Brusselator Variable A in Cell 202 [Cell 202]
   rate = a
1215. Production of A in Cell 203: (nothing) => Brusselator Variable A in Cell 203 [Cell 203]
   rate = a
1216. Production of A in Cell 204: (nothing) => Brusselator Variable A in Cell 204 [Cell 204]
   rate = a
1217. Production of A in Cell 205: (nothing) => Brusselator Variable A in Cell 205 [Cell 205]
   rate = a
1218. Production of A in Cell 206: (nothing) => Brusselator Variable A in Cell 206 [Cell 206]
   rate = a
1219. Production of A in Cell 207: (nothing) => Brusselator Variable A in Cell 207 [Cell 207]
   rate = a
1220. Production of A in Cell 208: (nothing) => Brusselator Variable A in Cell 208 [Cell 208]
   rate = a
1221. Production of A in Cell 209: (nothing) => Brusselator Variable A in Cell 209 [Cell 209]
   rate = a
1222. Production of A in Cell 210: (nothing) => Brusselator Variable A in Cell 210 [Cell 210]
   rate = a
1223. Production of A in Cell 211: (nothing) => Brusselator Variable A in Cell 211 [Cell 211]
   rate = a
1224. Production of A in Cell 212: (nothing) => Brusselator Variable A in Cell 212 [Cell 212]
   rate = a
1225. Production of A in Cell 213: (nothing) => Brusselator Variable A in Cell 213 [Cell 213]
   rate = a
1226. Production of A in Cell 214: (nothing) => Brusselator Variable A in Cell 214 [Cell 214]
   rate = a
1227. Production of A in Cell 215: (nothing) => Brusselator Variable A in Cell 215 [Cell 215]
   rate = a
1228. Production of A in Cell 216: (nothing) => Brusselator Variable A in Cell 216 [Cell 216]
   rate = a
1229. Production of A in Cell 217: (nothing) => Brusselator Variable A in Cell 217 [Cell 217]
   rate = a
1230. Production of A in Cell 218: (nothing) => Brusselator Variable A in Cell 218 [Cell 218]
   rate = a
1231. Production of A in Cell 219: (nothing) => Brusselator Variable A in Cell 219 [Cell 219]
   rate = a
1232. Production of A in Cell 220: (nothing) => Brusselator Variable A in Cell 220 [Cell 220]
   rate = a
1233. Production of A in Cell 221: (nothing) => Brusselator Variable A in Cell 221 [Cell 221]
   rate = a
1234. Production of A in Cell 222: (nothing) => Brusselator Variable A in Cell 222 [Cell 222]
   rate = a
1235. Production of A in Cell 223: (nothing) => Brusselator Variable A in Cell 223 [Cell 223]
   rate = a
1236. Production of A in Cell 224: (nothing) => Brusselator Variable A in Cell 224 [Cell 224]
   rate = a
1237. Production of A in Cell 225: (nothing) => Brusselator Variable A in Cell 225 [Cell 225]
   rate = a
1238. Production of A in Cell 226: (nothing) => Brusselator Variable A in Cell 226 [Cell 226]
   rate = a
1239. Production of A in Cell 227: (nothing) => Brusselator Variable A in Cell 227 [Cell 227]
   rate = a
1240. Production of A in Cell 228: (nothing) => Brusselator Variable A in Cell 228 [Cell 228]
   rate = a
1241. Production of A in Cell 229: (nothing) => Brusselator Variable A in Cell 229 [Cell 229]
   rate = a
1242. Production of A in Cell 230: (nothing) => Brusselator Variable A in Cell 230 [Cell 230]
   rate = a
1243. Production of A in Cell 231: (nothing) => Brusselator Variable A in Cell 231 [Cell 231]
   rate = a
1244. Production of A in Cell 232: (nothing) => Brusselator Variable A in Cell 232 [Cell 232]
   rate = a
1245. Production of A in Cell 233: (nothing) => Brusselator Variable A in Cell 233 [Cell 233]
   rate = a
1246. Production of A in Cell 234: (nothing) => Brusselator Variable A in Cell 234 [Cell 234]
   rate = a
1247. Production of A in Cell 235: (nothing) => Brusselator Variable A in Cell 235 [Cell 235]
   rate = a
1248. Production of A in Cell 236: (nothing) => Brusselator Variable A in Cell 236 [Cell 236]
   rate = a
1249. Production of A in Cell 237: (nothing) => Brusselator Variable A in Cell 237 [Cell 237]
   rate = a
1250. Production of A in Cell 238: (nothing) => Brusselator Variable A in Cell 238 [Cell 238]
   rate = a
1251. Production of A in Cell 239: (nothing) => Brusselator Variable A in Cell 239 [Cell 239]
   rate = a
1252. Production of A in Cell 240: (nothing) => Brusselator Variable A in Cell 240 [Cell 240]
   rate = a
1253. Production of A in Cell 241: (nothing) => Brusselator Variable A in Cell 241 [Cell 241]
   rate = a
1254. Production of A in Cell 242: (nothing) => Brusselator Variable A in Cell 242 [Cell 242]
   rate = a
1255. Production of A in Cell 243: (nothing) => Brusselator Variable A in Cell 243 [Cell 243]
   rate = a
1256. Production of A in Cell 244: (nothing) => Brusselator Variable A in Cell 244 [Cell 244]
   rate = a
1257. Production of A in Cell 245: (nothing) => Brusselator Variable A in Cell 245 [Cell 245]
   rate = a
1258. Production of A in Cell 246: (nothing) => Brusselator Variable A in Cell 246 [Cell 246]
   rate = a
1259. Production of A in Cell 247: (nothing) => Brusselator Variable A in Cell 247 [Cell 247]
   rate = a
1260. Production of A in Cell 248: (nothing) => Brusselator Variable A in Cell 248 [Cell 248]
   rate = a
1261. Production of A in Cell 249: (nothing) => Brusselator Variable A in Cell 249 [Cell 249]
   rate = a
1262. Production of A in Cell 250: (nothing) => Brusselator Variable A in Cell 250 [Cell 250]
   rate = a